Regulated entity: SIRT6
Type: protein
Organism: Homo sapiens
Identifier: Q8N6T7
Protein name: NAD-dependent protein deacylase sirtuin-6

Curated causal relations that act on it:
Fatty acid (stimulus) up-regulates SIRT6.
  Evidence (PMID 25815987; Homo sapiens): Intriguingly, SIRT6 is chromatin bound, controls lipid metabolism, and is enzymatically activated by fatty acids

AKT1 (RAC-alpha serine/threonine-protein kinase) down-regulates the activity of SIRT6 by phosphorylation at Ser338 (PKRERPTsPAPHRPP).
  Evidence (PMID 25074979; Homo sapiens): AKT1 interacts with and phosphorylates SIRT6 on Ser 338. Because AKT1 suppresses SIRT6 protein abundance by decreasing its stability, we investigated whether MDM2 is involved in this process.

MDM2 (E3 ubiquitin-protein ligase Mdm2) down-regulates the quantity of SIRT6 by ubiquitination.
  Evidence (PMID 25074979; Homo sapiens): These results suggest that MDM2 degrades SIRT6 in a proteasome dependent manner. USP10 has been shown to deubiquitinate and stabilize p53, a well-known substrate of MDM2, suggesting a mechanism whereby SIRT6 is ubiquitinated and destabilized by MDM2, which could be reversed by USP10 mediated deubiquitination.